Pathway: protoheme biosynthesis
Organism: Rhodopseudomonas palustris (strain HaA2)

Class: Porphyrin-containing compound metabolism

Sub-pathway: protoheme from protoporphyrin-IX
Step 1 of 1: Ferrochelatase, gene hemH (RPB_4542), UniProt Q2IRD5, EC 4.98.1.1
  heme b + 2 H(+) = protoporphyrin IX + Fe(2+) [RHEA:22584]
  Location: Cytoplasm
  Evidence for the pathway: by sequence model
